Proximal tubule development enabled by ctns Drer
Organism: Danio rerio
Type: Gene Ontology causal activity model

Activities:
1. activity of ctns [mutant phenotype: PMID 34502306]
   is causally upstream of or within proximal tubule development [mutant phenotype: PMID 34502306]

2. activity of ctns [mutant phenotype: PMID 34502306]
   is causally upstream of or within swimming behavior [mutant phenotype: PMID 34502306]

3. activity of ctns [mutant phenotype: PMID 34502306]
   is causally upstream of or within cornea development in camera-type eye [mutant phenotype: PMID 34502306]

4. activity of ctns [mutant phenotype: PMID 34502306]
   is causally upstream of or within single fertilization [mutant phenotype: PMID 34502306]

5. activity of ctns [mutant phenotype: PMID 34502306]
   is causally upstream of or within regulation of developmental pigmentation [mutant phenotype: PMID 34502306]

6. activity of ctns [mutant phenotype: PMID 34502306]
   is causally upstream of or within L-cystine transport [mutant phenotype: PMID 34502306]

7. activity of ctns [mutant phenotype: PMID 34502306]
   is causally upstream of or within regulation of glomerulus development [mutant phenotype: PMID 34502306]

Gene products: ctns